Organism: Shewanella sediminis (strain HAW-EB3)

Sub-pathway: agmatine from L-arginine
Step 1 of 1: Biosynthetic arginine decarboxylase, gene speA (Ssed_2609), UniProt A8FWJ3, EC 4.1.1.19
  L-arginine + H(+) = agmatine + CO2 [RHEA:17641]
  Cofactors: Mg(2+), pyridoxal 5'-phosphate
  Function: Catalyzes the biosynthesis of agmatine from arginine.
  Evidence for the pathway: by sequence model

Pathway: agmatine biosynthesis (amine and polyamine biosynthesis) in Shewanella sediminis (strain HAW-EB3).
